Moricizine
Mus musculus, Comparative Toxicogenomics Database, MeSH D016293

Effects on cell and tissue processes:
- Moricizine inhibits the reaction [[9-cis-retinal results in increased cellular response to high light intensity] which results in increased cell death], in Photoreceptor Cells, Cell Line (PMID 24519941)
